Left side:
- 17beta-hydroxy-5alpha-androstan-3-one [17β-hydroxy-5α-androstan-3-one]: CHEBI:16330; formula C19H30O2, charge 0; SMILES C[C@]12CCC(=O)C[C@@H]1CC[C@@H]1[C@@H]2CC[C@]2(C)[C@@H](O)CC[C@@H]12
- NADP(+) [NADP(3−)]: CHEBI:58349; formula C21H25N7O17P3, charge -3; SMILES NC(=O)c1ccc[n+]([C@@H]2O[C@H](COP(=O)([O-])OP(=O)([O-])OC[C@H]3O[C@@H](n4cnc5c(N)ncnc54)[C@H](OP(=O)([O-])[O-])[C@@H]3O)[C@@H](O)[C@H]2O)c1
Right side:
- 5alpha-androstan-3,17-dione [5α-androstane-3,17-dione]: CHEBI:15994; formula C19H28O2, charge 0; SMILES C[C@]12CCC(=O)C[C@@H]1CC[C@@H]1[C@@H]2CC[C@]2(C)C(=O)CC[C@@H]12
- NADPH [NADPH(4−)]: CHEBI:57783; formula C21H26N7O17P3, charge -4; SMILES NC(=O)C1=CN([C@@H]2O[C@H](COP(=O)([O-])OP(=O)([O-])OC[C@H]3O[C@@H](n4cnc5c(N)ncnc54)[C@H](OP(=O)([O-])[O-])[C@@H]3O)[C@@H](O)[C@H]2O)C=CC1
- H(+) [hydron]: CHEBI:15378; formula H, charge 1; SMILES [H+]
Reaction SMILES (left to right): [H][C@@]12CC[C@]3([H])[C@]([H])(CC[C@]4(C)[C@@H](O)CC[C@@]34[H])[C@@]1(C)CCC(=O)C2.NC(=O)C1=CC=C[N+]([C@@H]2O[C@H](COP(=O)([O-])OP(=O)([O-])OC[C@H]3O[C@@H](N4C=NC5=C4N=CN=C5N)[C@H](OP(=O)([O-])[O-])[C@@H]3O)[C@@H](O)[C@H]2O)=C1>>[H][C@@]12CC[C@]3([H])[C@]([H])(CC[C@]4(C)C(=O)CC[C@@]34[H])[C@@]1(C)CCC(=O)C2.NC(=O)C1=CN([C@@H]2O[C@H](COP(=O)([O-])OP(=O)([O-])OC[C@H]3O[C@@H](N4C=NC5=C4N=CN=C5N)[C@H](OP(=O)([O-])[O-])[C@@H]3O)[C@@H](O)[C@H]2O)C=CC1.[H+]
Status: approved, chemically balanced.

Enzymes curated in Swiss-Prot (8 proteins, 6 organisms):
- Homo sapiens (Human): AKR1B15, Aldo-keto reductase family 1 member B15 (C9JRZ8; experimental; PMID:25577493); HSD17B3, 17-beta-hydroxysteroid dehydrogenase type 3 (P37058; physiological direction right-to-left; experimental; PMID:16216911); AKR1C1, Aldo-keto reductase family 1 member C1 (Q04828; physiological direction right-to-left; experimental; PMID:10998348)
- Macaca fascicularis (Crab-eating macaque) (Cynomolgus monkey): AKR1C1, Aldo-keto reductase family 1 member C1 (Q95JH7; physiological direction right-to-left; by similarity)
- Macaca fuscata fuscata (Japanese macaque): AKR1C1, Aldo-keto reductase family 1 member C1 (Q95JH6; physiological direction right-to-left; by similarity)
- Mus musculus (Mouse): Hsd17b3, 17-beta-hydroxysteroid dehydrogenase type 3 (P70385; physiological direction right-to-left; by similarity)
- Pongo abelii (Sumatran orangutan) (Pongo pygmaeus abelii): AKR1C1, Aldo-keto reductase family 1 member C1 (Q5REQ0; physiological direction right-to-left; by similarity)
- Rattus norvegicus (Rat): Hsd17b3, 17-beta-hydroxysteroid dehydrogenase type 3 (O54939; physiological direction right-to-left; by similarity)

Literature: PMID:10998348, PMID:25577493, PMID:16216911

These participants make up RHEA:42120: 17beta-hydroxy-5alpha-androstan-3-one + NADP(+) = 5alpha-androstan-3,17-dione + NADPH + H(+)
Gene Ontology function: GO:0072582 17-beta-hydroxysteroid dehydrogenase (NADP+) activity
Specific form of: a 17beta-hydroxy steroid + NADP(+) = a 17-oxo steroid + NADPH + H(+) (RHEA:69284)
